Reaction: 1,2-Diacyl-sn-glycerol(16:0/20:5(5Z,8Z,11Z,14Z,17Z)) (MNXM1091517) + Phosphatidylcholine(16:0/20:4(5Z,8Z,11Z,14Z)) (MNXM1093728) = 1-16:0-2-lysophosphatidylcholine (MNXM1091649) + Triacylglycerol (16:0/20:5(5Z,8Z,11Z,14Z,17Z)/20:4(5Z,8Z,11Z,14Z)) (MNXM1094183)
Not balanced or not checked.
Compounds:
- 1,2-Diacyl-sn-glycerol(16:0/20:5(5Z,8Z,11Z,14Z,17Z)) (MNXM1091517; biggM:12dgr160205n3)
- Phosphatidylcholine(16:0/20:4(5Z,8Z,11Z,14Z)) (MNXM1093728; biggM:pc160204n6)
- 1-16:0-2-lysophosphatidylcholine (MNXM1091649; biggM:1agpc160)
- Triacylglycerol (16:0/20:5(5Z,8Z,11Z,14Z,17Z)/20:4(5Z,8Z,11Z,14Z)) (MNXM1094183; biggM:tag160205n3204n6)

The same reaction in each source database:
- BiGG: 1-16:0-2-lysophosphatidylcholine + Triacylglycerol (16:0/20:5(5Z,8Z,11Z,14Z,17Z)/20:4(5Z,8Z,11Z,14Z)) = 1,2-Diacyl-sn-glycerol(16:0/20:5(5Z,8Z,11Z,14Z,17Z)) + Phosphatidylcholine(16:0/20:4(5Z,8Z,11Z,14Z))

Names: Phospholipid: diacylglycerol acyltransferase (16:0/20:5(5Z,8Z,11Z,14Z,17Z)/20:4(5Z,8Z,11Z,14Z))

Source identifiers: BiGG PLDAGAT_PALM_EPA_ARA_PC_2_c
MetaNetX MNXR161885
